MNXR160284: Phosphatidate phosphatase(18:1(9Z)/18:3(6Z,9Z,12Z))

Reaction: 1,2-Diacyl-sn-glycerol(18:1(9Z)/18:3(6Z,9Z,12Z)) (MNXM1091547) + phosphate (MNXM9) = 1-9-octadecenoyl-2-6,9,12-octadecatrienoyl-sn-glycerol-3-phosphate (MNXM1093557) + H2O (WATER)
Not balanced or not checked.
Compounds:
- 1,2-Diacyl-sn-glycerol(18:1(9Z)/18:3(6Z,9Z,12Z)) (MNXM1091547; biggM:12dgr1819Z183n6)
- phosphate (MNXM9; chebi:43474), HO4P, charge -2, SMILES [H]OP(=O)([O-])[O-]
- 1-9-octadecenoyl-2-6,9,12-octadecatrienoyl-sn-glycerol-3-phosphate (MNXM1093557; biggM:pa1819Z183n6)
- H2O (WATER; mnx:WATER), H2O, charge 0, SMILES [H]O[H]

The same reaction in each source database:
- BiGG PAPA_OLE_GLNA_c (Phosphatidate phosphatase(18:1(9Z)/18:3(6Z,9Z,12Z))): Phosphate + 1,2-Diacyl-sn-glycerol(18:1(9Z)/18:3(6Z,9Z,12Z)) = H2O H2O + 1-9-octadecenoyl-2-6,9,12-octadecatrienoyl-sn-glycerol-3-phosphate
